# Phosphatidylethanolamine + G00146 <=> Diacylglycerol + G00147
KEGG reaction R05920

Equation:
Phosphatidylethanolamine + G00146 <=> Diacylglycerol + G00147

Pathways:
- Glycosylphosphatidylinositol(GPI)-anchor biosynthesis
- Metabolic pathways

Enzymes:
- (EC 2.7.-.-)

Orthologs:
- GPI ethanolamine phosphate transferase 1 (PIGN, K05285): human PIGN; budding yeast MCD4; Arabidopsis AT3G01380
